Reaction: water (CHEBI:15377) + 4-N-(N-acetyl-D-glucosaminyl)-protein (CHEBI:16447) => aspartate residue (CHEBI:32471) + hydron (CHEBI:15378) + N-acetyl-beta-D-glucosaminylamine (CHEBI:15947)

Catalytic residues:
- Glu158 (Glu118 in PDB 1pgs chain A, CATH 2.60.120.230): electrostatic stabiliser
- Asp100 (Asp60 in PDB 1pgs chain A, CATH 2.60.120.230): covalent catalysis
- Glu246 (Glu206 in PDB 1pgs chain A, CATH 2.60.120.230): electrostatic stabiliser, proton shuttle (general acid/base)

Mechanism proposal 1 (rating 2 of 3): Very little information regarding the mechanism of action of the enzyme was available when the structures were determined (late 1990s). The mechanism is proposed to proceed in a similar manner to other peptidases in which a nucleophilic residue (thought to be Asp in this case) initiates a nucleophilic addition to the carbonyl carbon of the substrate peptide bond, eliminating the amine product. A general acid/base activates water, which then cleaves the carboxylic acid product from the enzyme.
Step 1. 
References: (PMID:7493989); (PMID:7918386); (PMID:7881905)

The enzyme is peptide-N4-(N-acetyl-beta-glucosaminyl)asparagine amidase (EC 3.5.1.52), M-CSA entry 878. Reference protein: ngl (P21163) of Elizabethkingia miricola (Chryseobacterium miricola).
Peptide aspartylglucosaminidase (PNGase) removes asparagine linked oligosaccharide chains from intact proteins.
